Thalidomide Drug Metabolism Action Pathway (SMP0143467, PW145135)

Organism: Homo sapiens
Category: Drug Action

Compounds and other labels in the diagram
Thalidomide